CHRNB4
Organism: Homo sapiens
Identifier: P30926
Protein name: Neuronal acetylcholine receptor subunit beta-4

Regulation collected from pathway and interaction resources:
SLURP1 (Secreted Ly-6/uPAR-related protein 1) acts on CHRNB4 [CellChatDB, Cellinker; PMID 29192197]
SLURP2 (Secreted Ly-6/uPAR domain-containing protein 2) acts on CHRNB4 [CellChatDB, Cellinker; PMID 27485575]
SP1 (Transcription factor Sp1) induces transcription of CHRNB4 [ExTRI, RegNetwork, TRED, TRRUST, DoRothEA confidence A; PMID 10771000, 11742001, 9325332]
SP3 (Transcription factor Sp3) induces transcription of CHRNB4 [ExTRI, RegNetwork, TRED, TRRUST, DoRothEA confidence A; PMID 10771000, 9325332]
ASCL1 (Achaete-scute homolog 1) induces transcription of CHRNB4 [HOCOMOCO, TRRUST, DoRothEA confidence C; PMID 20124469]
Binding partners, no direction known: CHRNA3 [HINT, HPRD; PMID 31488329, 1689727, 1725184]

Intercellular roles and location: cell surface, extracellular, intracellular, ion channel, plasma membrane, receptor, transmembrane, transporter